Molecular basis of stomach epithelial specification in embryos
Gastric Epithelial Stem Cells. JASON C. MILLS, et al. Gastroenterology. ;140(2):412-424. PMC3708552, F6

Molecular basis of stomach epithelial specification in embryos. Expression of the homeodomain transcription factor Barx1 is restricted to the developing mesenchyme, which underlies the nascent gastric epithelium. Barx1 regulates transcription of many factors, including the secreted inhibitors of Wnt signaling that repress the canonical Wnt pathway in the overlying endoderm. This repression promotes stomach epithelial differentiation at the expense of intestinal differentiation, which would occur in the absence of Barx1-induced Wnt blockade.

Automatic matches of the figure's words to Homo sapiens gene names (unchecked): BARX1, WNT8B, WNT7B, WNT10A, WNT3, WNT7A, WNT8A, WNT9B, WNT2, WNT16, WNT5B, WNT1, WNT11, WNT6, WNT4, WNT3A, WNT9A, WNT5A, WNT10B, WNT2B
